Pathway: L-cysteine biosynthesis
Organism: Streptomyces coelicolor (strain ATCC BAA-471 / A3(2) / M145)

Class: Amino-acid biosynthesis

Sub-pathway: L-cysteine from L-homocysteine and L-serine
Step 2 of 2: Putative cystathionine gamma-lyase, gene cysA (SCO3920), UniProt Q59829, EC 4.4.1.1
  L,L-cystathionine + H2O = 2-oxobutanoate + L-cysteine + NH4(+) [RHEA:14005]
  Cofactors: pyridoxal 5'-phosphate
  Location: Cytoplasm
